Possible mechanisms of hyperglycemia-induced cellular oxidative damage in the fetal heart
Say NO to ROS: Their Roles in Embryonic Heart Development and Pathogenesis of Congenital Heart Defects in Maternal Diabetes. Anish Engineer, et al. Antioxidants (Basel). 2019 Oct;8(10):436. PMC6826639, F3

Possible mechanisms of hyperglycemia-induced cellular oxidative damage in the fetal heart. Excess glucose increases the rate of glycolytic metabolic pathways, overproducing electron donors that increase mitochondrial reactive oxygen species (ROS) production. Coupled with impaired antioxidant defenses including lower levels of superoxide dismutase 1 (SOD), glutathione peroxidase (GPX) and reduced glutathione (GSH), this leads to oxidative stress in diabetes. Glycolysis intermediate fructose-6-phosphate also feeds into the hexosamine pathway to produce UDP-N-acetylglucosamine (UDP-GlcNAc), which leads to impairment of endothelial nitric oxide synthase (eNOS) function by O-GlcNAc modification of eNOS at serine 1177, the site of phosphorylation by Akt activation. Oxidative stress also causes eNOS to undimerize and produce superoxide, which reacts with NO to potentiate oxidative and nitrosative stress. Additionally, advanced glycation end-products (AGEs), though binding to receptors of AGEs (RAGE) induce carbonyl stress and promote ROS. Dysfunctional eNOS and oxidative stress alter gene expression, cell proliferation, survival, and inhibit epithelial-to-mesenchymal transition (EMT), leading to CHDs, which can be ameliorated by SOD1 overexpression, and maternal treatment with N-acetylcysteine (NAC) and sapropterin (BH4).
